Reaction: diphosphate (MNXM11) + NDP-1-epi-valienol 7-phosphate (MNXM165004) = 1,7-Diphospho-1-epi-valienol (MNXM164024) + Nucleoside triphosphate (MNXM729016)
Not balanced or not checked.

The same reaction in each source database:
- KEGG: 1,7-Diphospho-1-epi-valienol + Nucleoside triphosphate <=> NDP-1-epi-valienol 7-phosphate + Diphosphate

Names: valienol-1-phosphate guanylyltransferase
EC numbers: 2.7.7.91 (valienol-1-phosphate guanylyltransferase)
Source identifiers: KEGG R11246
MetaNetX MNXR114544
